Pathway figure: JAK-STAT signaling pathway
Paper: STAT5-Interacting Proteins: A Synopsis of Proteins that Regulate STAT5 Activity. Ashley A. Able, et al. Biology (Basel). 2017 Mar;6(1):20. PMC5372013, Figure 1
Text mining of the figure suggests these Homo sapiens genes: STAT6, STAT1, STAT4, STAT5B, JAK1, STAT2, TYK2, STAT5A, JAK3, STAT3, JAK2

Caption: JAK-STAT signaling pathway. Upon phosphorylation of the receptor and JAK kinase, a STAT protein associates with the receptor where it is activated via tyrosine phosphorylation by JAK. Upon phosphorylation, active STATs form a dimer and translocate to the nucleus where they modulate transcription.
